Organism: Aspergillus parvulus CBS 136.61

Genes, in cluster order
- ocyA (Aspparv_006064; Aspparv:CDS_6813; 360 aa, -): esterase OcyA
- ocyB (Aspparv_006065; Aspparv:CDS_6814; 493 aa, -): cytochrome P450 monooxygenase OcyB
- ocyC (Aspparv_006066; Aspparv:CDS_6815; 297 aa, -): methyltransferase OcyC
- ocyD (Aspparv_006067; Aspparv:CDS_6816; 1082 aa, +): nonribosomal peptide synthetase OcyD
- ocyE (Aspparv_006068; Aspparv:CDS_6817; 274 aa, +): methyltransferase OcyE
- ocyF (Aspparv_006069; Aspparv:CDS_6818; 1037 aa, -): NRPS-like enzyme OcyF
- ocyG (Aspparv_006070; Aspparv:CDS_6819; 331 aa, +): short-chain dehydrogenase/reductase OcyG
- ocyH (Aspparv_006071; Aspparv:CDS_6820; 290 aa, -): short-chain dehydrogenase/reductase OcyH
- ocyI (Aspparv_006072; Aspparv:CDS_6821; 703 aa, +): phenylalanine aminomutase OcyI
- ocyJ (Aspparv_006073; Aspparv:CDS_6822; 292 aa, -): short-chain dehydrogenase/reductase OcyJ
- ocyK (Aspparv_006074; Aspparv:CDS_6823; 416 aa, +): acetyltransferase OcyK
- ocyL (Aspparv_006075; Aspparv:CDS_6824; 599 aa, -): cytochrome P450 monooxygenase OcyL
- ocyM (Aspparv_006076; Aspparv:CDS_6825; 491 aa, -): cytochrome P450 monooxygenase OcyM
- ocyN (Aspparv_006077; Aspparv:CDS_6826; 1267 aa, +): nonribosomal peptide synthetase OcyN

References: PMID 39140852

The cluster makes octacyclin A (FunBGCs FBGC00759).